iECSP_1301: purine metabolism
Organism: Escherichia coli O157:H7 str. TW14359
1 reaction and 1 gene.

reaction | equation | compartment | EC | gene rule | PMID
Deoxyadenylate kinase | ATP + DAMP ⇌ ADP + DADP | cytosol | 2.7.4.11, 2.7.4.13, 2.7.4.3 | adk | -